EIF4BP3 (Homo sapiens): relations recorded in Comparative Toxicogenomics Database

EIF4BP3 is affected by aristolochic acid A [PMID 33212167].